Osteopontin-mediated events
Source: NCI Pathway Interaction Database, through Pathway Commons. Organism: Homo sapiens.
Genes (69): ABI1, ABI2, ACTA1, ADAP1, AKT1, AKT2, AKT3, APC, ARAP3, ARF1, ARF6, ARHGEF4, ASAP1, BCAR1, BRK1, BTK, CD44, CDC42, CHUK, CLTA, CLTB, COPA, CYFIP2, CYTH1, CYTH2, CYTH3, DOK1, EPS8, FOS, GAB1, GBF1, GOSR2, GSN, HRAS, ILK, ITGAV, ITGB3, ITK, JUN, MAP3K1, MAP3K14, MAPK1, MAPK3, MAPK8, MMP2, MTOR, NCKAP1, NFKB1, NFKBIA, PDPK1, PIK3CA, PIK3R1, PIP5K1A, PLAU, PTK2B, RAC1, RELA, RHOA, ROCK2, SDC4, SGK1, SOS1, SPP1, SYK, USO1, VAV2, VAV3, WASF1, WASF2
Small molecules (6): 1-phosphatidyl-1D-myo-inositol 4-phosphate; Ca ++; Ceramide; GTP; sphingosine 1-phosphate; thromboxane A2
Pathway Commons derived these pairs by rule from the database's reactions. Any PMIDs belong to those reactions, and may not test the pair.

Binary relations derived from the pathway's reactions:
Ceramide affects MAP3K1 [PMID 7600581, 7600582, 7992057, 8910292, 9305638, 9487126 and 9 more].
Ca ++ affects MAPK1, MAPK3 [PMID 1330321, 7898932, 7992057, 8223433, 8226933, 8248196 and 72 more].
thromboxane A2 affects SYK [PMID 11940607, 12038794, 14624447, 16859489].
GTP affects MAP3K1 [PMID 7600581, 7600582, 7992057, 8910292, 9305638, 9487126 and 9 more]; MAPK1, MAPK3 [PMID 1330321, 7898932, 7992057, 8223433, 8226933, 8248196 and 68 more]; PIK3CA [PMID 1375946, 1381348, 1655887, 1718989, 7499247, 7509794 and 56 more]; PIK3R1 [PMID 1375946, 1381348, 1655887, 1718989, 7499247, 7509794 and 62 more]; PIP5K1A [PMID 7629060, 10589680, 10679324, 12388770, 12529435, 12730217 and 4 more].
sphingosine 1-phosphate affects MAPK1, MAPK3 [PMID 1330321, 7898932, 7992057, 8223433, 8226933, 8248196 and 71 more].
AKT1 changes the state of MAP3K14 [PMID 10072079, 16691505].
CDC42 changes the state of PIK3CA, PIK3R1 [PMID 1375946, 1381348, 1718989, 7499247, 7513258, 7629060 and 35 more]; PIP5K1A [PMID 12529435, 12730217, 15142256].
CHUK changes the state of NFKB1 [PMID 7739562, 7878466, 8601309, 9135156, 9150141, 9252186 and 40 more]; NFKBIA [PMID 7479976, 7739562, 7796813, 7878466, 8550590, 8601309 and 145 more]; RELA [PMID 7739562, 7878466, 8601309, 9135156, 9150141, 9252186 and 199 more].
GAB1 changes the state of GSN [PMID 1652056, 7982920, 8052307, 8744948, 9029085, 9307042 and 24 more]; PIK3CA [PMID 1375946, 1381348, 1652056, 1718989, 7499247, 7513258 and 70 more]; PIK3R1 [PMID 1375946, 1381348, 1718989, 7499247, 7513258, 7629060 and 43 more].
HRAS changes the state of GSN [PMID 1652056, 7982920, 8052307, 8744948, 9029085, 9307042 and 24 more]; PIK3CA [PMID 1375946, 1381348, 1652056, 1718989, 7499247, 7513258 and 55 more]; PIK3R1 [PMID 1375946, 1381348, 1718989, 7499247, 7513258, 8052307 and 28 more].
ILK changes the state of FOS, JUN [PMID 11739397, 15757900, 16197369, 16474180].
ITGAV changes the state of CDC42, RAC1 [PMID 10364236, 10766830, 12446789, 12730217, 17533154]; MAP3K14 [PMID 10072079, 16691505]; PIK3CA, PIK3R1 [PMID 1375946, 1381348, 1718989, 7499247, 7513258, 8383963 and 27 more]; RHOA [PMID 9029085, 9600933, 10364236, 10766830, 10779358, 11443056 and 17 more].
ITGB3 changes the state of CDC42, RAC1 [PMID 10364236, 10766830, 12446789, 12730217, 17533154]; MAP3K14 [PMID 10072079, 16691505]; MAPK1, MAPK3 [PMID 1330321, 3287375, 7898932, 7992057, 8223433, 8226933 and 100 more]; PIK3CA, PIK3R1 [PMID 1375946, 1381348, 1718989, 7499247, 7513258, 8383963 and 27 more]; RHOA [PMID 9029085, 9600933, 10364236, 10766830, 10779358, 11443056 and 17 more]; SYK [PMID 7513017, 7961845, 9351824, 11940607, 12038794, 14624447 and 1 more].
MAP3K14 changes the state of CHUK [PMID 9244310, 9520446, 10195894, 11239468, 11520989, 12409308 and 35 more].
MAPK1 changes the state of FOS [PMID 7588633, 7816602, 10617617, 11739397, 12134156, 12972619 and 13 more]; JUN [PMID 1496019, 1922387, 7600582, 7737130, 7744008, 7992057 and 167 more]; NFKB1, NFKBIA [PMID 16691505, 16888388].
MAPK3 changes the state of FOS [PMID 7588633, 7816602, 10617617, 11739397, 12134156, 12972619 and 14 more]; JUN [PMID 1496019, 1922387, 7600582, 7737130, 7744008, 7992057 and 167 more]; NFKB1, NFKBIA [PMID 16691505, 16888388].
MAPK8 changes the state of FOS [PMID 9556577, 10903718, 11094261, 11739397, 15757900, 16197369 and 1 more]; JUN [PMID 1496019, 1922387, 7600582, 7652575, 7737130, 7744008 and 198 more].
PIK3CA changes the state of ABI1 [PMID 1374684, 1381348, 1652056, 2466336, 2833705, 7543144 and 164 more]; ABI2, WASF1 [PMID 1374684, 1381348, 1652056, 2466336, 2833705, 7543144 and 152 more]; ADAP1 [PMID 1652056, 7982920, 8052307, 8744948, 9029085, 9307042 and 26 more]; AKT1 [PMID 1374684, 1381348, 1652056, 2466336, 2833705, 7543144 and 701 more]; AKT2 [PMID 1374684, 1381348, 1652056, 2466336, 2833705, 7543144 and 152 more]; AKT3 [PMID 1374684, 1381348, 1652056, 2466336, 2833705, 7543144 and 145 more]; APC, ARHGEF4 [PMID 1652056, 7982920, 8052307, 8744948, 9029085, 9307042 and 26 more]; ARAP3 [PMID 1652056, 7982920, 8052307, 8744948, 9029085, 9307042 and 26 more]; ARF6 [PMID 1652056, 7982920, 8052307, 8744948, 9029085, 9307042 and 40 more]; BRK1, CYFIP2, NCKAP1, WASF2 [PMID 1374684, 1381348, 1652056, 2466336, 2833705, 7543144 and 160 more]; BTK [PMID 1374684, 1381348, 1652056, 2466336, 2833705, 7543144 and 164 more]; CYTH1 [PMID 1652056, 7982920, 8052307, 8744948, 9029085, 9072969 and 27 more]; CYTH2 [PMID 1652056, 7982920, 8052307, 8744948, 9029085, 9072969 and 29 more]; CYTH3 [PMID 1652056, 7982920, 8052307, 8744948, 9029085, 9072969 and 30 more]; DOK1 [PMID 1652056, 7982920, 8052307, 8744948, 9029085, 9307042 and 27 more]; EPS8 [PMID 1652056, 7982920, 8052307, 8744948, 9029085, 9307042 and 31 more]; GAB1 [PMID 1374684, 1381348, 1652056, 2466336, 2833705, 7543144 and 148 more]; GSN [PMID 1652056, 7982920, 8052307, 8744948, 9029085, 9307042 and 25 more]; HRAS [PMID 1549362, 1652056, 2116237, 2121370, 2833817, 7637787 and 57 more]; ITK [PMID 1374684, 1381348, 1652056, 2466336, 2833705, 7543144 and 148 more]; MTOR [PMID 1652056, 7982920, 8052307, 8744948, 9029085, 9307042 and 29 more]; PDPK1 [PMID 1374684, 1381348, 1652056, 2466336, 2833705, 7543144 and 148 more]; RAC1 [PMID 1374684, 1381348, 1652056, 2466336, 2833705, 7543144 and 277 more]; SGK1 [PMID 1652056, 7982920, 8052307, 8744948, 9029085, 9307042 and 27 more]; SOS1 [PMID 1374684, 1381348, 1652056, 2466336, 2833705, 7543144 and 168 more]; VAV2 [PMID 1374684, 1381348, 1652056, 2466336, 2833705, 7543144 and 157 more].
PIK3R1 changes the state of ABI1 [PMID 1372019, 1374684, 1381348, 1652056, 2466336, 2833705 and 169 more]; ABI2, WASF1 [PMID 1372019, 1374684, 1381348, 1652056, 2466336, 2833705 and 157 more]; ADAP1 [PMID 1652056, 7982920, 8052307, 8744948, 9029085, 9307042 and 26 more]; AKT1 [PMID 1372019, 1374684, 1381348, 1652056, 2466336, 2833705 and 1447 more]; AKT2 [PMID 1372019, 1374684, 1381348, 1652056, 2466336, 2833705 and 157 more]; AKT3 [PMID 1372019, 1374684, 1381348, 1652056, 2466336, 2833705 and 150 more]; APC, ARHGEF4 [PMID 1652056, 7982920, 8052307, 8744948, 9029085, 9307042 and 26 more]; ARAP3 [PMID 1652056, 7982920, 8052307, 8744948, 9029085, 9307042 and 26 more]; ARF6 [PMID 1652056, 7982920, 8052307, 8744948, 9029085, 9307042 and 40 more]; BRK1, CYFIP2, NCKAP1, WASF2 [PMID 1372019, 1374684, 1381348, 1652056, 2466336, 2833705 and 165 more]; BTK [PMID 1372019, 1374684, 1381348, 1652056, 2466336, 2833705 and 169 more]; CYTH1 [PMID 1652056, 7982920, 8052307, 8744948, 9029085, 9072969 and 27 more]; CYTH2 [PMID 1652056, 7982920, 8052307, 8744948, 9029085, 9072969 and 29 more]; CYTH3 [PMID 1652056, 7982920, 8052307, 8744948, 9029085, 9072969 and 30 more]; DOK1 [PMID 1652056, 7982920, 8052307, 8744948, 9029085, 9307042 and 27 more]; EPS8 [PMID 1652056, 7982920, 8052307, 8744948, 9029085, 9307042 and 31 more]; GAB1 [PMID 1372019, 1374684, 1381348, 1652056, 2466336, 2833705 and 153 more]; GSN, PIK3CA [PMID 1652056, 7982920, 8052307, 8744948, 9029085, 9307042 and 25 more]; HRAS [PMID 1549362, 1652056, 2116237, 2121370, 2833817, 7637787 and 57 more]; ITK [PMID 1372019, 1374684, 1381348, 1652056, 2466336, 2833705 and 153 more]; MTOR [PMID 1652056, 7982920, 8052307, 8744948, 9029085, 9307042 and 29 more]; PDPK1 [PMID 1372019, 1374684, 1381348, 1652056, 2466336, 2833705 and 153 more]; RAC1 [PMID 1372019, 1374684, 1381348, 1652056, 2466336, 2833705 and 351 more]; SGK1 [PMID 1652056, 7982920, 8052307, 8744948, 9029085, 9307042 and 27 more]; SOS1 [PMID 1372019, 1374684, 1381348, 1652056, 2466336, 2833705 and 173 more]; VAV2 [PMID 1372019, 1374684, 1381348, 1652056, 2466336, 2833705 and 162 more].
PIP5K1A changes the state of ARF1 [PMID 7961749, 8144664, 9268368, 10212200, 10652308, 10848997 and 1 more]; ARF6 [PMID 8632828, 9417041, 10556088, 11062263, 11342560, 11481345 and 5 more]; ASAP1 [PMID 9819391]; CLTA, CLTB [PMID 1847920, 9211928, 9367159, 9660759, 10559856, 11604140 and 41 more]; COPA, GBF1, GOSR2, USO1; GSN [PMID 8744948, 10559185, 11228159, 15247242, 17538019, 19158393]; SDC4 [PMID 9115237, 9211928, 9553124, 9582338, 10625452, 12422219 and 17 more].
RAC1 changes the state of MAP3K1 [PMID 7600581, 7600582, 7992057, 8910292, 9305638, 9487126 and 10 more]; PIK3CA, PIK3R1 [PMID 1375946, 1381348, 1718989, 7499247, 7513258, 8383963 and 27 more]; PIP5K1A [PMID 7629060, 10679324, 12529435, 12730217, 14681219, 15142256].
RHOA changes the state of MAPK1, MAPK3 [PMID 1330321, 7898932, 7992057, 8223433, 8226933, 8248196 and 70 more]; PIK3CA [PMID 1375946, 1381348, 1655887, 1718989, 7499247, 7509794 and 34 more]; PIK3R1 [PMID 1375946, 1381348, 1655887, 1718989, 7499247, 7509794 and 40 more]; PIP5K1A [PMID 12529435, 12730217, 15142256].
SOS1 changes the state of GSN [PMID 1652056, 7982920, 8052307, 8744948, 9029085, 9307042 and 24 more]; PIK3CA [PMID 1375946, 1381348, 1652056, 1718989, 7499247, 7513258 and 55 more]; PIK3R1 [PMID 1375946, 1381348, 1718989, 7499247, 7513258, 8383963 and 27 more].
SPP1 changes the state of CDC42, RAC1, RHOA [PMID 10364236, 10766830, 12446789, 12730217, 17533154]; MAP3K14 [PMID 10072079, 16691505].
SYK changes the state of PIK3CA, PIK3R1 [PMID 1375946, 1381348, 1718989, 7499247, 7513258, 7528218 and 40 more]; VAV3 [PMID 1374684, 1381348, 1708307, 2466336, 2833705, 7518558 and 136 more].
VAV3 changes the state of RAC1 [PMID 7479768, 7627555, 7721814, 7753201, 7980444, 8276860 and 223 more].
Each of ARF6, RHOA, SDC4, SOS1 controls phosphorylation of MAPK1, MAPK3 [PMID 1330321, 7898932, 7992057, 8223433, 8226933, 8248196 and 68 more].
BCAR1 controls phosphorylation of VAV3 [PMID 15711558].
Each of CDC42, RAC1 controls phosphorylation of MAP3K1 [PMID 7600581, 7600582, 7992057, 8910292, 9305638, 9487126 and 9 more].
CHUK controls phosphorylation of RELA [PMID 7739562, 7878466, 9150141, 9660950, 10521409, 11259436 and 177 more].
GAB1 controls phosphorylation of MAPK8 [PMID 9487126, 10618718, 11146548, 15757900].
ITGAV controls phosphorylation of BCAR1 [PMID 9727056, 9988732, 14624447]; MAP3K1 [PMID 7600581, 7600582, 7992057, 8910292, 9305638, 9487126 and 9 more]; MAPK1, MAPK3 [PMID 1330321, 7898932, 7992057, 8223433, 8226933, 8248196 and 68 more]; PTK2B [PMID 9727056, 9988732, 14624447, 16760434]; SYK [PMID 11940607, 12038794, 14624447, 16859489]; VAV3 [PMID 15711558].
ITGB3 controls phosphorylation of MAP3K1 [PMID 7600581, 7600582, 7992057, 8910292, 9305638, 9487126 and 9 more]; MAPK1, MAPK3 [PMID 1330321, 7898932, 7992057, 8223433, 8226933, 8248196 and 68 more]; SYK [PMID 11940607, 12038794, 14624447, 16859489]; VAV3 [PMID 15711558].
MAP3K1 controls phosphorylation of MAPK8 [PMID 7600581, 7600582, 7652575, 8805275, 8910292, 9108083 and 22 more].
MAP3K14 controls phosphorylation of CHUK [PMID 9520446, 10195894, 11239468, 12409308, 12556537, 15128824 and 31 more]; MAPK1, MAPK3 [PMID 1330321, 7898932, 7992057, 8223433, 8226933, 8248196 and 68 more].
Each of MAPK1, MAPK3 controls phosphorylation of RELA [PMID 16691505, 16888388].
SPP1 controls phosphorylation of BCAR1, PTK2B [PMID 9727056, 9988732, 14624447]; MAP3K1 [PMID 7600581, 7600582, 7992057, 8910292, 9305638, 9487126 and 9 more]; SYK [PMID 11940607, 12038794, 14624447, 16859489].
SYK controls phosphorylation of BCAR1, PTK2B [PMID 9727056, 9988732, 14624447]; VAV3 [PMID 8986718, 11007481, 15711558].
Each of GAB1, MAP3K1 controls transport of MAPK8 [PMID 9487126, 10618718, 11146548, 15757900].
Each of ITGAV, SPP1, SYK controls transport of PTK2B [PMID 9727056, 9988732, 14624447].
FOS controls expression of MMP2 [PMID 16474180]; PLAU [PMID 7624151, 9409785, 9671463, 10454570, 16474180, 18535250 and 1 more].
Each of ITGAV, ITGB3, SPP1 controls expression of ILK [PMID 16474180, 16691505].
JUN controls expression of MMP2 [PMID 16474180, 20353950, 20398633]; PLAU [PMID 1923525, 7624151, 9409785, 9671463, 10454570, 15558021 and 4 more].
Each of MAPK1, MAPK3 controls expression of PLAU [PMID 16691505].
PIP5K1A catalyses a step that precedes the step catalysed by BTK [PMID 1319997, 1374290, 1376928, 1599430, 1705565, 1708307 and 50 more]; PIK3CA [PMID 164238, 1374684, 1381348, 1652056, 2170402, 2174051 and 178 more]; PIK3R1 [PMID 164238, 1372019, 1374684, 1381348, 1652056, 2170402 and 180 more]; SYK [PMID 1319997, 1374290, 1374684, 1376928, 1381348, 1599430 and 165 more].
1-phosphatidyl-1D-myo-inositol 4-phosphate is consumed under control of PIP5K1A [PMID 2170402, 9211928, 12422219, 15459103, 15464023, 16707488 and 9 more].
Found in complexes with one another: CD44, CDC42, ROCK2.
Found in complexes with one another: CD44, RAC1, ROCK2.
Found in complexes with one another: CD44, RHOA, ROCK2.
Found in complexes with one another: GSN, PIK3CA, PIK3R1 [PMID 10372961, 10508235, 11114738, 13678960, 14681455, 15689573 and 7 more].
Found in complexes with one another: ACTA1, GSN.
Found in complexes with one another: ITGAV, ITGB3, SPP1 [PMID 2478219, 7532190, 7691831, 8798654, 9256478, 10037797 and 18 more].
Found in complexes with one another: NFKB1, NFKBIA, RELA [PMID 9135156, 9556555, 9738011, 9751059, 11973130, 12620219 and 6 more].
Found in complexes with one another: BCAR1, PTK2B.
Found in complexes with one another: FOS, JUN [PMID 7816143, 8628277, 9334186, 9443941, 9510247, 9732876 and 8 more].